Interleukin-1 receptor-associated kinase 4 (IRAK4, UniProt Q9NWZ3)

Organism: Homo sapiens
EC: 2.7.11.1

Regulation:
[Toll-like receptor 1:Toll-like receptor 2:Toll/interleukin-1 receptor domain-containing adapter protein:Myeloid differentiation primary response protein MyD88] activates (+) Interleukin-1 receptor-associated kinase 4
[Toll-like receptor 2:Toll-like receptor 6:Toll/interleukin-1 receptor domain-containing adapter protein:Myeloid differentiation primary response protein MyD88] activates (+) Interleukin-1 receptor-associated kinase 4
Interleukin-1 receptor-associated kinase 4 activates (+) Interleukin-1 receptor-associated kinase 1

Function:
Serine/threonine-protein kinase that plays a critical role in initiating innate immune response against foreign pathogens. Involved in Toll-like receptor (TLR) and IL-1R signaling pathways (PubMed:17878374). Is rapidly recruited by MYD88 to the receptor-signaling complex upon TLR activation to form the Myddosome together with IRAK2. Phosphorylates initially IRAK1, thus stimulating the kinase activity and intensive autophosphorylation of IRAK1. Phosphorylates E3 ubiquitin ligases Pellino proteins (PELI1, PELI2 and PELI3) to promote pellino-mediated polyubiquitination of IRAK1. Then, the ubiquitin-binding domain of IKBKG/NEMO binds to polyubiquitinated IRAK1 bringing together the IRAK1-MAP3K7/TAK1-TRAF6 complex and the NEMO-IKKA-IKKB complex. In turn, MAP3K7/TAK1 activates IKKs (CHUK/IKKA and IKBKB/IKKB) leading to NF-kappa-B nuclear translocation and activation. Alternatively, phosphorylates TIRAP to promote its ubiquitination and subsequent degradation. Phosphorylates NCF1 and regulates NADPH oxidase activation after LPS stimulation suggesting a similar mechanism during microbial infections.